PTOV1 promotes cisplatin-induced chemotherapy resistance by activating the nuclear factor kappa B pathway in ovarian cancer
PTOV1 promotes cisplatin-induced chemotherapy resistance by activating the nuclear factor kappa B pathway in ovarian cancer. Hongwei Shen, et al. Mol Ther Oncolytics. 2021 Mar 26;20:499-507. PMC7937561, GA1

Figure.

Possible Homo sapiens genes, matched automatically to the figure's text: PTOV1, NFKBIA, IKBKB, CHUK
